ANKDD1A (Homo sapiens): relations recorded in Comparative Toxicogenomics Database
This database curates links between chemicals and genes. Its gene-to-gene pairs are inferred by rule, often only because both genes are linked to the same chemical, so the cited papers may not show a direct effect.

ANKDD1A has its expression controlled by NOG [PMID 27188386].
ANKDD1A has its state changed by AQP7 [PMID 11972053, 32406909]; AQP9 [PMID 11972053, 19341753, 32406909]; AS3MT [PMID 28537708, 32406909]; CTSL [PMID 23968587, 32406909]; GSTO1 [PMID 16930657, 32406909]; PNP [PMID 12928150, 19248796, 32406909]; SLCO1B1 [PMID 16479312, 32406909].
ANKDD1A is affected by (-)-demecolcine [PMID 23649840]; 5-aza-2'-deoxycytidine [PMID 23300844]; N(alpha)-methyl-L-tryptophan [PMID 31054353]; Vincristine [PMID 23649840]; all-trans-retinoic acid [PMID 33167477]; arsenite(3-) [PMID 32406909]; benzene [PMID 19162166]; benzo[a]pyrene [PMID 27901495]; bisphenol A [PMID 22576693, 31601247]; cisplatin [PMID 23300844]; dorsomorphin [PMID 27188386]; entinostat [PMID 27188386]; ethyl methanesulfonate [PMID 23649840]; hydroquinone [PMID 31256213]; lead(0) [PMID 28903495]; levonorgestrel [PMID 19074003]; methyl methanesulfonate [PMID 23649840]; nickel atom [PMID 25583101]; pentanal [PMID 26079696]; phenylmercury acetate [PMID 27188386]; propanal [PMID 26079696]; silicon dioxide [PMID 23806026]; sodium arsenite [PMID 24570342]; temozolomide [PMID 31758290]; testosterone undecanoate [PMID 19074003].
ANKDD1A is affected by theophylline [PMID 18951874]; thimerosal [PMID 27188386]; trichostatin A [PMID 24935251]; valproic acid [PMID 19101580, 24935251, 25192806, 25979313, 29154799].
ANKDD1A is in a complex with G3BP1.